Cplx3 (MGI:MGI:2384571)
Organism: Mus musculus
Type: Gene Ontology causal activity model

Annotated activities:
- Cplx3 has SNARE binding [direct assay: PMID 15911881]
- Cplx3 acts causally upstream of or within regulation of neurotransmitter secretion [direct assay: PMID 15911881]
Other statements:
- Cplx3 (located in cytosol) [direct assay: PMID 15911881]
- Cplx3 (located in not nucleus) [direct assay: PMID 15911881]
- Cplx3 (located in plasma membrane) [direct assay: PMID 15911881]
- Cplx3 (located in synapse (part of retinal cone cell; part of retina)) [direct assay: PMID 15911881]